Ionomycin (part 1 of 2)
Mus musculus, Comparative Toxicogenomics Database, MeSH D015759

Ionomycin results in increased expression of protein:
- Atf4, Ddit3 (PMID 32578922)
- C5ar1 (PMID 18559098)
- Lamp1 (PMID 23376802)

Ionomycin results in increased expression of mRNA:
- Il9 (PMID 10820229)
- Tnpo1 (PMID 10843682)

Ionomycin results in decreased phosphorylation of protein:
- Mapt (PMID 9200503)
- Nfatc1 (PMID 12203019)

Ionomycin results in increased secretion of protein:
- Sftpb, Sftpc (PMID 14565945)

Ionomycin results in decreased expression of protein:
- Cd86 (PMID 23376802)

Ionomycin results in decreased expression of mRNA:
- Txnip (PMID 10843682)

Interactions in context:
- Ionomycin affects the reaction [CALR protein affects the expression of ACAN mRNA] (PMID 32220932)
- [Tetradecanoylphorbol Acetate co-treated with Ionomycin] results in increased expression of AHR mRNA (PMID 9415701)
- [Tetradecanoylphorbol Acetate co-treated with Ionomycin] results in increased expression of and affects the localization of AHR protein (PMID 9415701)
- Ionomycin affects the reaction [CALR protein affects the expression of BGLAP mRNA] (PMID 32220932)
- CALR protein results in decreased susceptibility to Ionomycin (PMID 7961812)
- Ionomycin affects the reaction [CALR protein affects the expression of RUNX2 mRNA] (PMID 32220932)
- Ionomycin affects the reaction [CALR protein affects the expression of SOX9 mRNA] (PMID 32220932)
- Ionomycin affects the reaction [CALR protein affects the expression of SP7 mRNA] (PMID 32220932)
- [Tetradecanoylphorbol Acetate co-treated with Ionomycin] results in increased expression of CD40LG mRNA (PMID 22851303)
- [Tetradecanoylphorbol Acetate co-treated with Ionomycin] results in increased expression of CD40LG protein (PMID 22851303)
- 2-tert-butylhydroquinone inhibits the reaction [[Tetradecanoylphorbol Acetate co-treated with Ionomycin] results in increased expression of CD69 protein] (PMID 30171972)
- [Tetradecanoylphorbol Acetate co-treated with Ionomycin] results in increased expression of CD69 protein (PMID 23134680, 30171972)
- Auranofin inhibits the reaction [[Ionomycin co-treated with Tetradecanoylphorbol Acetate] results in increased activity of CHUK protein] (PMID 10820281)
- [Ionomycin co-treated with Tetradecanoylphorbol Acetate] results in increased activity of CHUK protein (PMID 10820281)
- CLN8 protein affects the reaction [[Ionomycin co-treated with Calcium] results in increased transport of D-Aspartic Acid] (PMID 22302580)
- [Tetradecanoylphorbol Acetate co-treated with Ionomycin] results in increased expression of CYP1A1 mRNA (PMID 9415701)
- [Tetradecanoylphorbol Acetate co-treated with Ionomycin] results in increased expression of CYP1A1 protein (PMID 9415701)
- deoxynivalenol inhibits the reaction [[Tetradecanoylphorbol Acetate co-treated with Ionomycin] results in increased expression of DNAJC3 mRNA] (PMID 10652249)
- [Tetradecanoylphorbol Acetate co-treated with Ionomycin] results in increased expression of DNAJC3 mRNA (PMID 10652249)
- [PSMB8 protein co-treated with PSMB10 protein] affects the reaction [[Tetradecanoylphorbol Acetate co-treated with Ionomycin] results in increased expression of GATA3 mRNA] (PMID 22398747)
- [Tetradecanoylphorbol Acetate co-treated with Ionomycin] results in increased expression of GATA3 mRNA (PMID 22398747)
- 2-tert-butylhydroquinone inhibits the reaction [[Tetradecanoylphorbol Acetate co-treated with Ionomycin] results in increased expression of GZMB protein] (PMID 30171972)
- [Tetradecanoylphorbol Acetate co-treated with Ionomycin] results in increased expression of GZMB protein (PMID 30171972)
- HRH2 protein affects the reaction [Histamine inhibits the reaction [[Tetradecanoylphorbol Acetate co-treated with Ionomycin] results in increased expression of IFNG protein]] (PMID 19277450)
- HRH2 protein affects the reaction [Histamine inhibits the reaction [[Tetradecanoylphorbol Acetate co-treated with Ionomycin] results in increased expression of IL2 protein]] (PMID 19277450)
- HRH2 protein affects the reaction [Histamine inhibits the reaction [[Tetradecanoylphorbol Acetate co-treated with Ionomycin] results in increased expression of IL4 protein]] (PMID 19277450)
- HRH2 protein affects the reaction [Histamine inhibits the reaction [[Tetradecanoylphorbol Acetate co-treated with Ionomycin] results in increased expression of TNF protein]] (PMID 19277450)
- deoxynivalenol inhibits the reaction [[Tetradecanoylphorbol Acetate co-treated with Ionomycin] results in increased expression of HSPA5 mRNA] (PMID 10652249)
- deoxynivalenol inhibits the reaction [[Tetradecanoylphorbol Acetate co-treated with Ionomycin] results in increased expression of HSPA5 protein] (PMID 10652249)
- [Tetradecanoylphorbol Acetate co-treated with Ionomycin] results in increased expression of HSPA5 mRNA (PMID 10652249)
- 2-tert-butylhydroquinone inhibits the reaction [[Tetradecanoylphorbol Acetate co-treated with Ionomycin] results in increased expression of IFNG protein] (PMID 30171972)
- 6-methoxyflavone inhibits the reaction [[Tetradecanoylphorbol Acetate co-treated with Ionomycin] results in increased expression of IFNG mRNA] (PMID 25114106)
- [Benzocaine co-treated with Ionomycin co-treated with Tetradecanoylphorbol Acetate] results in decreased expression of IFNG protein (PMID 15588918)
- [Cyclosporine co-treated with Ionomycin co-treated with Tetradecanoylphorbol Acetate] results in decreased expression of IFNG protein (PMID 15588918)
- Dimaprit inhibits the reaction [[Tetradecanoylphorbol Acetate co-treated with Ionomycin] results in increased expression of IFNG protein] (PMID 19277450)
- Estradiol affects the reaction [[Tetradecanoylphorbol Acetate co-treated with Ionomycin] results in increased expression of and results in increased secretion of IFNG protein] (PMID 16716911)
- Famotidine inhibits the reaction [Dimaprit inhibits the reaction [[Tetradecanoylphorbol Acetate co-treated with Ionomycin] results in increased expression of IFNG protein]] (PMID 19277450)
- Histamine inhibits the reaction [[Tetradecanoylphorbol Acetate co-treated with Ionomycin] results in increased expression of IFNG mRNA] (PMID 19277450)
- Histamine inhibits the reaction [[Tetradecanoylphorbol Acetate co-treated with Ionomycin] results in increased expression of IFNG protein] (PMID 19277450)
- [Ionomycin co-treated with Tetradecanoylphorbol Acetate] results in increased expression of IFNG protein (PMID 22077062)
- lactacystin inhibits the reaction [[Tetradecanoylphorbol Acetate co-treated with Ionomycin] results in increased expression of IFNG mRNA] (PMID 22398747)
- [Mercuric Chloride co-treated with Ionomycin co-treated with Tetradecanoylphorbol Acetate] results in decreased expression of IFNG protein (PMID 15588918)
- [Pentamidine co-treated with Ionomycin co-treated with Tetradecanoylphorbol Acetate] results in decreased expression of IFNG protein (PMID 15588918)
- [PSMB8 protein co-treated with PSMB10 protein] affects the reaction [[Tetradecanoylphorbol Acetate co-treated with Ionomycin] results in increased expression of IFNG mRNA] (PMID 22398747)
- Resveratrol affects the reaction [[Tetradecanoylphorbol Acetate co-treated with Ionomycin] results in increased expression of and results in increased secretion of IFNG protein] (PMID 16716911)
- tamibarotene inhibits the reaction [[Ionomycin co-treated with Tetradecanoylphorbol Acetate] results in increased expression of IFNG protein] (PMID 22077062)
- [tetrachloroplatinate co-treated with Ionomycin co-treated with Tetradecanoylphorbol Acetate] results in decreased expression of IFNG protein (PMID 15588918)
- [Tetradecanoylphorbol Acetate co-treated with Ionomycin] results in increased expression of and results in increased secretion of IFNG protein (PMID 16716911)
- [Tetradecanoylphorbol Acetate co-treated with Ionomycin] results in increased expression of IFNG mRNA (PMID 19277450, 22398747, 25114106)
- [Tetradecanoylphorbol Acetate co-treated with Ionomycin] results in increased expression of IFNG protein (PMID 19277450, 30171972)
- [Thalidomide co-treated with Ionomycin co-treated with Tetradecanoylphorbol Acetate] results in decreased expression of IFNG protein (PMID 15588918)
- 6-methoxyflavone inhibits the reaction [[Tetradecanoylphorbol Acetate co-treated with Ionomycin] results in increased expression of IL10 mRNA] (PMID 25114106)
- 6-methoxyflavone inhibits the reaction [[Tetradecanoylphorbol Acetate co-treated with Ionomycin] results in increased expression of IL10 protein] (PMID 25114106)
- [Benzocaine co-treated with Ionomycin co-treated with Tetradecanoylphorbol Acetate] results in decreased expression of IL10 protein (PMID 15588918)
- [Cyclosporine co-treated with Ionomycin co-treated with Tetradecanoylphorbol Acetate] results in decreased expression of IL10 protein (PMID 15588918)
- Genistein affects the reaction [[Tetradecanoylphorbol Acetate co-treated with Ionomycin] results in increased expression of and results in increased secretion of IL10 protein] (PMID 16716911)
- [Pentamidine co-treated with Ionomycin co-treated with Tetradecanoylphorbol Acetate] results in decreased expression of IL10 protein (PMID 15588918)
- [PSMB8 protein co-treated with PSMB10 protein] affects the reaction [[Tetradecanoylphorbol Acetate co-treated with Ionomycin] results in increased expression of IL10 mRNA] (PMID 22398747)
- [Silicon Dioxide co-treated with Tetradecanoylphorbol Acetate co-treated with Ionomycin] results in decreased secretion of IL10 protein (PMID 38380914)
- [Sirolimus co-treated with Ionomycin co-treated with Tetradecanoylphorbol Acetate] results in decreased expression of IL10 protein (PMID 15588918)
- [Tetradecanoylphorbol Acetate co-treated with Ionomycin] results in increased expression of and results in increased secretion of IL10 protein (PMID 16716911)
- [Tetradecanoylphorbol Acetate co-treated with Ionomycin] results in increased expression of IL10 mRNA (PMID 19277450, 22398747, 25114106)
- [Tetradecanoylphorbol Acetate co-treated with Ionomycin] results in increased expression of IL10 protein (PMID 19277450, 25114106)
- 6-methoxyflavone inhibits the reaction [[Tetradecanoylphorbol Acetate co-treated with Ionomycin] results in increased expression of IL13 mRNA] (PMID 25114106)
- lactacystin inhibits the reaction [[Tetradecanoylphorbol Acetate co-treated with Ionomycin] results in increased expression of IL13 mRNA] (PMID 22398747)
- [Tetradecanoylphorbol Acetate co-treated with Ionomycin] results in increased expression of IL13 mRNA (PMID 22398747, 25114106)
- 1,1,1,3,3,3-hexafluoro-2-(2-fluoro-4'-((4-(pyridin-4-ylmethyl)piperazin-1-yl)methyl)-(1,1'-biphenyl)-4-yl)propan-2-ol inhibits the reaction [[Tetradecanoylphorbol Acetate co-treated with Ionomycin] results in increased expression of IL17A mRNA] (PMID 22292739)
- 1,1,1,3,3,3-hexafluoro-2-(2-fluoro-4'-((4-(pyridin-4-ylmethyl)piperazin-1-yl)methyl)-(1,1'-biphenyl)-4-yl)propan-2-ol inhibits the reaction [[Tetradecanoylphorbol Acetate co-treated with Ionomycin] results in increased expression of IL17A protein] (PMID 22292739)
- biochanin A promotes the reaction [[Tetradecanoylphorbol Acetate co-treated with Ionomycin] results in increased expression of IL17A mRNA] (PMID 25583575)
- daidzein promotes the reaction [[Tetradecanoylphorbol Acetate co-treated with Ionomycin] results in increased expression of IL17A mRNA] (PMID 25583575)
- Digoxin inhibits the reaction [[Tetradecanoylphorbol Acetate co-treated with Ionomycin] results in increased expression of IL17A mRNA] (PMID 22292739)
- Digoxin inhibits the reaction [[Tetradecanoylphorbol Acetate co-treated with Ionomycin] results in increased expression of IL17A protein] (PMID 22292739)
- enilconazole inhibits the reaction [[Tetradecanoylphorbol Acetate co-treated with Ionomycin] results in increased expression of IL17A mRNA] (PMID 22289359)
- formononetin promotes the reaction [[Tetradecanoylphorbol Acetate co-treated with Ionomycin] results in increased expression of IL17A mRNA] (PMID 25583575)
- Genistein promotes the reaction [[Tetradecanoylphorbol Acetate co-treated with Ionomycin] results in increased expression of IL17A mRNA] (PMID 25583575)
- hexaconazole inhibits the reaction [[Tetradecanoylphorbol Acetate co-treated with Ionomycin] results in increased expression of IL17A mRNA] (PMID 22289359)
- T0901317 inhibits the reaction [[Tetradecanoylphorbol Acetate co-treated with Ionomycin] results in increased expression of IL17A mRNA] (PMID 22289359, 25583575)
- tetraconazole inhibits the reaction [[Tetradecanoylphorbol Acetate co-treated with Ionomycin] results in increased expression of IL17A mRNA] (PMID 22289359)
- [Tetradecanoylphorbol Acetate co-treated with Ionomycin] results in increased expression of and results in increased secretion of IL17A protein (PMID 31001353)
- [Tetradecanoylphorbol Acetate co-treated with Ionomycin] results in increased expression of IL17A mRNA (PMID 22289359, 22292739, 25583575)
- [Tetradecanoylphorbol Acetate co-treated with Ionomycin] results in increased expression of IL17A protein (PMID 22292739)
- triflumizol inhibits the reaction [[Tetradecanoylphorbol Acetate co-treated with Ionomycin] results in increased expression of IL17A mRNA] (PMID 22289359)
- yakuchinone-A inhibits the reaction [[Tetradecanoylphorbol Acetate co-treated with Ionomycin] results in increased expression of and results in increased secretion of IL17A protein] (PMID 31001353)
- anethole inhibits the reaction [[Tetradecanoylphorbol Acetate co-treated with Ionomycin] results in increased expression of IL2 mRNA] (PMID 16531003)
- anethole inhibits the reaction [[Tetradecanoylphorbol Acetate co-treated with Ionomycin] results in increased secretion of IL2 protein] (PMID 16531003)
- [Benzocaine co-treated with Ionomycin co-treated with Tetradecanoylphorbol Acetate] results in decreased expression of IL2 protein (PMID 15588918)
- [bis(tri-n-butyltin)oxide co-treated with Ionomycin co-treated with Tetradecanoylphorbol Acetate] results in decreased expression of IL2 protein (PMID 15588918)
- Cannabinol inhibits the reaction [[Ionomycin co-treated with Tetradecanoylphorbol Acetate] results in increased expression of IL2 mRNA] (PMID 8662742)
- Cannabinol inhibits the reaction [[Ionomycin co-treated with Tetradecanoylphorbol Acetate] results in increased secretion of IL2 protein] (PMID 8662742)
- [Cyclosporine co-treated with Ionomycin co-treated with Tetradecanoylphorbol Acetate] results in decreased expression of IL2 protein (PMID 15588918)
- deoxynivalenol promotes the reaction [[Tetradecanoylphorbol Acetate co-treated with Ionomycin] results in increased expression of IL2 mRNA] (PMID 8658534, 9439728)
- deoxynivalenol promotes the reaction [[Tetradecanoylphorbol Acetate co-treated with Ionomycin] results in increased expression of IL2 protein] (PMID 8658534, 9439728)
- di-2-pyridylketone-4,4-dimethyl-3-thiosemicarbazone inhibits the reaction [[Tetradecanoylphorbol Acetate co-treated with Ionomycin co-treated with IL2 protein] results in increased expression of IL2RA protein] (PMID 23134680)
- Dimaprit inhibits the reaction [[Tetradecanoylphorbol Acetate co-treated with Ionomycin] results in increased expression of IL2 protein] (PMID 19277450)
- Dronabinol inhibits the reaction [[Ionomycin co-treated with Tetradecanoylphorbol Acetate] results in increased expression of IL2 mRNA] (PMID 8662742)
- Dronabinol inhibits the reaction [[Ionomycin co-treated with Tetradecanoylphorbol Acetate] results in increased secretion of IL2 protein] (PMID 8662742)
- Famotidine inhibits the reaction [Dimaprit inhibits the reaction [[Tetradecanoylphorbol Acetate co-treated with Ionomycin] results in increased expression of IL2 protein]] (PMID 19277450)
- Histamine inhibits the reaction [[Tetradecanoylphorbol Acetate co-treated with Ionomycin] results in increased expression of IL2 protein] (PMID 19277450)
- [Ionomycin co-treated with Tetradecanoylphorbol Acetate] results in increased expression of IL2 mRNA (PMID 8662742)
- [Ionomycin co-treated with Tetradecanoylphorbol Acetate] results in increased secretion of IL2 protein (PMID 8662742)
- isoeugenol inhibits the reaction [[Tetradecanoylphorbol Acetate co-treated with Ionomycin] results in increased expression of IL2 mRNA] (PMID 17630204)
- isoeugenol inhibits the reaction [[Tetradecanoylphorbol Acetate co-treated with Ionomycin] results in increased secretion of IL2 protein] (PMID 17630204)
- lactacystin inhibits the reaction [[Tetradecanoylphorbol Acetate co-treated with Ionomycin] results in increased expression of IL2 mRNA] (PMID 22398747)
- [Pentamidine co-treated with Ionomycin co-treated with Tetradecanoylphorbol Acetate] results in decreased expression of IL2 protein (PMID 15588918)
- PLD2 protein promotes the reaction [[Tetradecanoylphorbol Acetate co-treated with Ionomycin] results in increased expression of IL2 protein] (PMID 18423386)
- [Sirolimus co-treated with Ionomycin co-treated with Tetradecanoylphorbol Acetate] results in increased expression of IL2 protein (PMID 15588918)
- [Sodium Dodecyl Sulfate co-treated with Ionomycin co-treated with Tetradecanoylphorbol Acetate] results in decreased expression of IL2 protein (PMID 15588918)
- [tetrachloroplatinate co-treated with Ionomycin co-treated with Tetradecanoylphorbol Acetate] results in decreased expression of IL2 protein (PMID 15588918)
- [Tetradecanoylphorbol Acetate co-treated with Ionomycin co-treated with IL2 protein] results in increased expression of IL2RA protein (PMID 23134680)
- [Tetradecanoylphorbol Acetate co-treated with Ionomycin] results in increased expression of IL2 mRNA (PMID 16531003, 17630204, 22398747)
- [Tetradecanoylphorbol Acetate co-treated with Ionomycin] results in increased expression of IL2 protein (PMID 18423386, 19277450, 9439728)
- [Tetradecanoylphorbol Acetate co-treated with Ionomycin] results in increased secretion of IL2 protein (PMID 16531003, 17630204)
- [Thalidomide co-treated with Ionomycin co-treated with Tetradecanoylphorbol Acetate] results in decreased expression of IL2 protein (PMID 15588918)
- [Ionomycin co-treated with Tetradecanoylphorbol Acetate] results in increased expression of IL21 protein (PMID 22077062)
- tamibarotene inhibits the reaction [[Ionomycin co-treated with Tetradecanoylphorbol Acetate] results in increased expression of IL21 protein] (PMID 22077062)
- 1,1,1,3,3,3-hexafluoro-2-(2-fluoro-4'-((4-(pyridin-4-ylmethyl)piperazin-1-yl)methyl)-(1,1'-biphenyl)-4-yl)propan-2-ol inhibits the reaction [[Tetradecanoylphorbol Acetate co-treated with Ionomycin] results in increased expression of IL23R mRNA] (PMID 22292739)
- Digoxin inhibits the reaction [[Tetradecanoylphorbol Acetate co-treated with Ionomycin] results in increased expression of IL23R mRNA] (PMID 22292739)
- [Tetradecanoylphorbol Acetate co-treated with Ionomycin] results in increased expression of IL23R mRNA (PMID 22292739)
- 2-tert-butylhydroquinone inhibits the reaction [[Tetradecanoylphorbol Acetate co-treated with Ionomycin] results in increased expression of IL2RA protein] (PMID 30171972)
- Acetylcysteine inhibits the reaction [di-2-pyridylketone-4,4-dimethyl-3-thiosemicarbazone inhibits the reaction [[Tetradecanoylphorbol Acetate co-treated with Ionomycin] results in increased expression of IL2RA protein]] (PMID 23134680)
- bathocuproine sulfonate inhibits the reaction [di-2-pyridylketone-4,4-dimethyl-3-thiosemicarbazone inhibits the reaction [[Tetradecanoylphorbol Acetate co-treated with Ionomycin] results in increased expression of IL2RA protein]] (PMID 23134680)
- di-2-pyridylketone-4,4-dimethyl-3-thiosemicarbazone inhibits the reaction [[Tetradecanoylphorbol Acetate co-treated with Ionomycin] results in increased expression of IL2RA mRNA] (PMID 23134680)
- di-2-pyridylketone-4,4-dimethyl-3-thiosemicarbazone inhibits the reaction [[Tetradecanoylphorbol Acetate co-treated with Ionomycin] results in increased expression of IL2RA protein] (PMID 23134680)
- lactacystin inhibits the reaction [[Tetradecanoylphorbol Acetate co-treated with Ionomycin] results in increased expression of IL2RA mRNA] (PMID 22398747)
- [Tetradecanoylphorbol Acetate co-treated with Ionomycin] results in increased expression of IL2RA mRNA (PMID 22398747, 23134680)
- [Tetradecanoylphorbol Acetate co-treated with Ionomycin] results in increased expression of IL2RA protein (PMID 23134680, 30171972)
- tetrathiomolybdate inhibits the reaction [di-2-pyridylketone-4,4-dimethyl-3-thiosemicarbazone inhibits the reaction [[Tetradecanoylphorbol Acetate co-treated with Ionomycin] results in increased expression of IL2RA protein]] (PMID 23134680)
- 6-methoxyflavone inhibits the reaction [[Tetradecanoylphorbol Acetate co-treated with Ionomycin] promotes the reaction [NFATC2 protein binds to IL4 promoter]] (PMID 25114106)
- 6-methoxyflavone inhibits the reaction [[Tetradecanoylphorbol Acetate co-treated with Ionomycin] results in increased expression of IL4 mRNA] (PMID 25114106)
- 6-methoxyflavone inhibits the reaction [[Tetradecanoylphorbol Acetate co-treated with Ionomycin] results in increased expression of IL4 protein] (PMID 25114106)
- bisphenol A promotes the reaction [[[Tetradecanoylphorbol Acetate co-treated with Ionomycin] promotes the reaction [NFATC3 protein binds to IL4 promoter]] which results in increased expression of IL4 mRNA] (PMID 12709020, 12709020)
